# ManR - Staphylococcaceae

Organism: Staphylococcaceae
Source: RegPrecise 3
Regulator type: Transcription factor
Regulation mode: activator
Genomes: Staphylococcus aureus subsp. aureus N315 (2 genes); Staphylococcus epidermidis ATCC 12228 (2 genes); Staphylococcus carnosus subsp. carnosus TM300 (2 genes); Staphylococcus capitis SK14 (2 genes)
Most common sites: ATTGCCACTAGTAACGGTAAT, ATTGCCACTATTGACGGCAAT, ATTGCCACTAGTAACGGCAAT, ATTGCCACTAATAACGGCAAT

Regulated gene orthologs, most conserved first:
- manP (PTS system, mannose-specific IIB component (EC 2.7.1.69) / PTS system, mannose-specific IIC component (EC 2.7.1.69) / PTS system, mannose-specific IIA component (EC 2.7.1.69)): 4 of 4 genomes (SA2434, SE2228, Sca_2440, STACA0001_1506)
- manA (Mannose-6-phosphate isomerase (EC 5.3.1.8)): 4 of 4 genomes (SA2435, SE2229, Sca_2439, STACA0001_1507)

Biological process: Mannose utilization
Effector: ManP, mannose-specific enzyme IIBCA PTS component; HPr, phosphocarrier protein
Regulator family: BglG
